A drug

Properties
  Formula: C18H22N4O4. HCl
  Exact mass: 394.1408
  Mol weight: 394.85

Efficacy
  Platelet aggregation inhibitor, Glycoprotein IIb/IIIa receptor antagonist

Targets
  ITGA2B/ITGB3

Pathways of the targets
  Platelet activation (hsa04611)
  Hematopoietic cell lineage (hsa04640)

Class
  Blood modifier agent
  DG01811  Fibrinogen receptor antagonist

This drug is Xemilofiban hydrochloride (USAN).
KEGG drug D06335

Classification
  Drug groups > Blood modifier agent > DG01811  Fibrinogen receptor antagonist
  Target-based classification of drugs > Cell surface molecules and ligands > Cell adhesion molecules: other families > Integrins > ITGA2B/ITGB3

Comment
  Prevention of post-recanalization reocclusion of coronary vessels, Treatment of unstable angina

Cross-references
  CAS: 156586-91-3
  PubChem: 47207992
  LigandBox: D06335
